TRAF1
Type: protein
Organism: Homo sapiens
Identifier: Q13077
Protein name: TNF receptor-associated factor 1

Curated causal relations that act on it:
- TNFRSF1B (Tumor necrosis factor receptor superfamily member 1B) up-regulates TRAF1 (indirect).
  Evidence (PMID 8069916; Homo sapiens): Traf1 interacts with tnf-r2 indirectly through heterodimer formation with traf2.
- TNFRSF1B (Tumor necrosis factor receptor superfamily member 1B) up-regulates TRAF1 by binding.
  Evidence (PMID 8069916; Homo sapiens): Traf1 interacts with tnf-r2 indirectly through heterodimer formation with traf2.
- TRADD (Tumor necrosis factor receptor type 1-associated DEATH domain protein) up-regulates TRAF1 by binding.
  Evidence (PMID 10629108; Homo sapiens): Tradd mediates recruitment of traf1/2
- TRAF2 (TNF receptor-associated factor 2) up-regulates TRAF1 by binding.
  Evidence (PMID 8069916; Homo sapiens): Our analysis indicates that traf1 and traf2 are associated with the cytoplasmic domain of tnf-r2 in a heterodimeric complex in which traf2 contacts the receptor directly. Traf1 interacts with tnf-r2 indirectly through heterodimer formation with traf2.
- LUBAC (complex: RNF31, RBCK1) up-regulates the activity of TRAF1 by polyubiquitination.
  Evidence (PMID 25996949; Homo sapiens, BL-2 cell): LUBAC attaches M1-pUb chains to LMP1/TRAF1 complexes, which recruits the IKK complex.we found that LMP1 TES1 domain signaling induced an association between TRAF1 and the linear ubiquitin chain assembly complex (LUBAC), and stimulated linear (M1)-linked polyubiquitin chain attachment to TRAF1 complexes.
- NFKB1 (Nuclear factor NF-kappa-B p105 subunit) increases the expression of TRAF1 by transcriptional regulation (indirect).
  Evidence (PMID 9733516; Homo sapiens): Thus, our data indicate that nf-kb controls the expression of traf1 and traf2 and c-iap1 and c-iap2
- RELA (Transcription factor p65) increases the expression of TRAF1 by transcriptional regulation (indirect).
  Evidence (PMID 9733516; Homo sapiens): Thus, our data indicate that nf-kb controls the expression of traf1 and traf2 and c-iap1 and c-iap2.